RARS1: pathway-derived functional interactions
Reactome functional interaction network. Organism: Homo sapiens.

RARS1 is acted on by [activation] KIT, KITLG.
RARS1 is acted on by [catalysis] MAPK1, MAPK3.
RARS1 is acted on by [expression control] CTCF.
RARS1 is functionally linked, without direction, to [same complex] AIMP1, AIMP2, DARS1, EEF1E1, EPRS1, IARS1, KARS1, LARS1, MARS1, QARS1.